A drug

Properties:
- Formula: C4H8N2O3. H2O
- Exact mass: 150.0641
- Mol weight: 150.13

Efficacy:
- Supplement (amino acid)

The drug described above: Asparagine (NF)
KEGG drug D09738
Also called: L-Asparagine monohydrate

Cross-references:
- CAS: 5794-13-8
- PubChem: 124490478
- LigandBox: D09738
